RHEA:40399: renalase

Enzyme classification: EC 1.6.3.5, renalase
Equation: 1,2-dihydro-beta-NADP + O2 + H(+) = H2O2 + NADP(+)
Left side:
- 1,2-dihydro-beta-NADP [2-hydro-β-NADP(4−)]: CHEBI:88137; formula C21H26N7O17P3, charge -4; SMILES NC(=O)C1=CC=CN([C@@H]2O[C@H](COP(=O)([O-])OP(=O)([O-])OC[C@H]3O[C@@H](n4cnc5c(N)ncnc54)[C@H](OP(=O)([O-])[O-])[C@@H]3O)[C@@H](O)[C@H]2O)C1
- O2 [dioxygen]: CHEBI:15379; formula O2, charge 0; SMILES O=O
- H(+) [hydron]: CHEBI:15378; formula H, charge 1; SMILES [H+]
Right side:
- H2O2 [hydrogen peroxide]: CHEBI:16240; formula H2O2, charge 0; SMILES OO
- NADP(+) [NADP(3−)]: CHEBI:58349; formula C21H25N7O17P3, charge -3; SMILES NC(=O)c1ccc[n+]([C@@H]2O[C@H](COP(=O)([O-])OP(=O)([O-])OC[C@H]3O[C@@H](n4cnc5c(N)ncnc54)[C@H](OP(=O)([O-])[O-])[C@@H]3O)[C@@H](O)[C@H]2O)c1
Reaction SMILES (left to right): NC(=O)C1=CC=CN([C@@H]2O[C@H](COP(=O)([O-])OP(=O)([O-])OC[C@H]3O[C@@H](N4C=NC5=C4N=CN=C5N)[C@H](OP(=O)([O-])[O-])[C@@H]3O)[C@@H](O)[C@H]2O)C1.O=O.[H+]>>[H]OO[H].NC(=O)C1=CC=C[N+]([C@@H]2O[C@H](COP(=O)([O-])OP(=O)([O-])OC[C@H]3O[C@@H](N4C=NC5=C4N=CN=C5N)[C@H](OP(=O)([O-])[O-])[C@@H]3O)[C@@H](O)[C@H]2O)=C1
Status: approved, chemically balanced.
Cross-references: MetaCyc RXN-15116

Enzymes curated in Swiss-Prot (5 proteins, 5 organisms):
- Homo sapiens (Human): RNLS, Renalase (Q5VYX0; experimental; PMID:23964689, PMID:25531177)
- Pseudomonas savastanoi pv. phaseolicola (strain 1448A / Race 6) (Pseudomonas syringae pv. phaseolicola (strain 1448A / Race 6)): PSPPH_1014, Renalase (Q48MT7; experimental; PMID:26016690)
- Mus musculus (Mouse): Rnls, Renalase (A7RDN6; by similarity)
- Pseudomonas syringae pv. tomato (strain ATCC BAA-871 / DC3000): PSPTO_1126, Renalase (Q888A4; by similarity)
- Rattus norvegicus (Rat): Rnls, Renalase (Q5U2W9; by similarity)

Literature: PMID:26016690, PMID:25531177, PMID:23964689
